Reaction: 3-hydroxytetradecanoyl-acp (MNXM10040) + NADP(+) (MNXM5) = 3-oxotetradecanoyl-acp (MNXM728615) + NADPH (MNXM738702)
Not balanced or not checked.
Compounds:
- 3-hydroxytetradecanoyl-acp (MNXM10040; seedM:cpd16859)
- NADP(+) (MNXM5; chebi:58349), C21H25N7O17P3, charge -3, SMILES NC(=O)C1=CC=C[N+]([C@@H]2O[C@H](COP(=O)([O-])OP(=O)([O-])OC[C@H]3O[C@@H](N4C=NC5=C4N=CN=C5N)[C@H](OP(=O)([O-])[O-])[C@@H]3O)[C@@H](O)[C@H]2O)=C1
- 3-oxotetradecanoyl-acp (MNXM728615; seedM:cpd11491)
- NADPH (MNXM738702; chebi:57783), C21H26N7O17P3, charge -4, SMILES NC(=O)C1=CN([C@@H]2O[C@H](COP(=O)([O-])OP(=O)([O-])OC[C@H]3O[C@@H](N4C=NC5=C4N=CN=C5N)[C@H](OP(=O)([O-])[O-])[C@@H]3O)[C@@H](O)[C@H]2O)C=CC1

The same reaction in each source database:
- ModelSEED: NADPH + H+ + 3-oxotetradecanoyl-acp = NADP + 3-hydroxytetradecanoyl-acp

Names: 3-oxoacyl-[acyl-carrier-protein] reductase; FAS2_6_2; Mitochondrial 3-oxoacyl-[acyl-carrier-protein] reductase; OAR1_6

Source identifiers: ModelSEED rxn12943, ModelSEED rxn30173
MetaNetX MNXR137228
